Curated chemical-gene interactions, Comparative Toxicogenomics Database
Organism: Rattus norvegicus

Effects on cell and tissue processes:
- [bisphenol A affects sphingolipid metabolic process] which affects the abundance of the compound, in Liver (PMID 33243495)

Compound: Sphingolipids (MeSH D013107)
